RHEA:31391: 4,4'-diapophytoene desaturase (4,4'-diapolycopene-forming)

Enzyme classification: EC 1.3.8.2, 4,4'-diapophytoene desaturase (4,4'-diapolycopene-forming)
Equation: 15-cis-4,4'-diapophytoene + 4 FAD + 4 H(+) = all-trans-4,4'-diapolycopene + 4 FADH2
Left side:
- 15-cis-4,4'-diapophytoene: CHEBI:62738; formula C30H48, charge 0; SMILES CC(C)=CCC/C(C)=C/CC/C(C)=C/C=C\C=C(/C)CC/C=C(\C)CCC=C(C)C
- 4 x FAD [FAD(3−)]: CHEBI:57692; formula C27H30N9O15P2, charge -3; SMILES Cc1cc2nc3c(=O)[n-]c(=O)nc-3n(C[C@H](O)[C@H](O)[C@H](O)COP(=O)([O-])OP(=O)([O-])OC[C@H]3O[C@@H](n4cnc5c(N)ncnc54)[C@H](O)[C@@H]3O)c2cc1C
- 4 x H(+) [hydron]: CHEBI:15378; formula H, charge 1; SMILES [H+]
Right side:
- all-trans-4,4'-diapolycopene [4,4'-diapolycopene]: CHEBI:62449; formula C30H40, charge 0; SMILES CC(C)=C/C=C/C(C)=C/C=C/C(C)=C/C=C/C=C(C)/C=C/C=C(C)/C=C/C=C(C)C
- 4 x FADH2 [FADH2(2−)]: CHEBI:58307; formula C27H33N9O15P2, charge -2; SMILES Cc1cc2c(cc1C)N(C[C@H](O)[C@H](O)[C@H](O)COP(=O)([O-])OP(=O)([O-])OC[C@H]1O[C@@H](n3cnc4c(N)ncnc43)[C@H](O)[C@@H]1O)c1[nH]c(=O)[nH]c(=O)c1N2
Reaction SMILES (left to right): CC(C)=CCC/C(C)=C/CC/C(C)=C/C=C\C=C(/C)CC/C=C(\C)CCC=C(C)C.CC1=CC2=C(C=C1C)N(C[C@H](O)[C@H](O)[C@H](O)COP(=O)([O-])OP(=O)([O-])OC[C@H]1O[C@@H](N3C=NC4=C3N=CN=C4N)[C@H](O)[C@@H]1O)C1=NC(=O)[N-]C(=O)C1=N2.CC1=CC2=C(C=C1C)N(C[C@H](O)[C@H](O)[C@H](O)COP(=O)([O-])OP(=O)([O-])OC[C@H]1O[C@@H](N3C=NC4=C3N=CN=C4N)[C@H](O)[C@@H]1O)C1=NC(=O)[N-]C(=O)C1=N2.CC1=CC2=C(C=C1C)N(C[C@H](O)[C@H](O)[C@H](O)COP(=O)([O-])OP(=O)([O-])OC[C@H]1O[C@@H](N3C=NC4=C3N=CN=C4N)[C@H](O)[C@@H]1O)C1=NC(=O)[N-]C(=O)C1=N2.CC1=CC2=C(C=C1C)N(C[C@H](O)[C@H](O)[C@H](O)COP(=O)([O-])OP(=O)([O-])OC[C@H]1O[C@@H](N3C=NC4=C3N=CN=C4N)[C@H](O)[C@@H]1O)C1=NC(=O)[N-]C(=O)C1=N2.[H+].[H+].[H+].[H+]>>CC(C)=C/C=C/C(C)=C/C=C/C(C)=C/C=C/C=C(C)/C=C/C=C(C)/C=C/C=C(C)C.CC1=CC2=C(C=C1C)N(C[C@H](O)[C@H](O)[C@H](O)COP(=O)([O-])OP(=O)([O-])OC[C@H]1O[C@@H](N3C=NC4=C3N=CN=C4N)[C@H](O)[C@@H]1O)C1=C(N2)C(=O)NC(=O)N1.CC1=CC2=C(C=C1C)N(C[C@H](O)[C@H](O)[C@H](O)COP(=O)([O-])OP(=O)([O-])OC[C@H]1O[C@@H](N3C=NC4=C3N=CN=C4N)[C@H](O)[C@@H]1O)C1=C(N2)C(=O)NC(=O)N1.CC1=CC2=C(C=C1C)N(C[C@H](O)[C@H](O)[C@H](O)COP(=O)([O-])OP(=O)([O-])OC[C@H]1O[C@@H](N3C=NC4=C3N=CN=C4N)[C@H](O)[C@@H]1O)C1=C(N2)C(=O)NC(=O)N1.CC1=CC2=C(C=C1C)N(C[C@H](O)[C@H](O)[C@H](O)COP(=O)([O-])OP(=O)([O-])OC[C@H]1O[C@@H](N3C=NC4=C3N=CN=C4N)[C@H](O)[C@@H]1O)C1=C(N2)C(=O)NC(=O)N1
Status: approved, chemically balanced.
Gene Ontology function: GO:0102223 4,4'-diapophytoene desaturase (4,4'-diaponeurosporene-forming) activity
Cross-references: KEGG R09690; MetaCyc RXN-12224
Comment: Multi-step reaction: RHEA:31395 + RHEA:31399 + RHEA:31403 + RHEA:31407

Enzymes curated in Swiss-Prot (1 proteins, 1 organisms):
- Methylomonas sp: crtN, 4,4'-diapophytoene desaturase (4,4'-diapolycopene-forming) (Q4VKV1; curator inference; PMID:15933032)

Literature: PMID:11566453, PMID:15933032, PMID:19618272, PMID:10498735, PMID:8002598
